Camkv (CaM kinase-like vesicle-associated)
Mus musculus, PhosphoSitePlus regulatory sites

Protein type: KINASE; Kinase, protein; Protein kinase, CAMK; Protein kinase, Ser/Thr (non-receptor)
UniProt: Q3UHL1

Modified sites with a known effect (1):
- T345 phosphorylation: QSASDAAtPGAAGGA | function: activity, inhibited | note: dendritic spine maintenance | PMID 27796283
